Ortholog: glucosyl-3-phosphoglycerate synthase
KEGG ortholog K13693
Symbol: gpgS
EC: 2.4.1.266

Functional classification
  KEGG Orthology (KO) > Brite Hierarchies > Protein families: metabolism > Glycosyltransferases
  Enzymes > 2. Transferases > 2.4  Glycosyltransferases > 2.4.1  Hexosyltransferases > 2.4.1.266  glucosyl-3-phosphoglycerate synthase
  Glycosyltransferases > Others > Glycosylglycerate

Genes in model organisms
  Mycobacterium tuberculosis H37Rv: gpgS

Cross-references
  COG: COG0463
  CAZy: GT81

References
  Costa J et al. Characterization of the biosynthetic pathway of glucosylglycerate in the archaeon Methanococcoides burtonii. J Bacteriol 188:1022-30 (2006) PMID:16428406
  Kaur D et al. Initiation of methylglucose lipopolysaccharide biosynthesis in mycobacteria. PLoS One 4:e5447 (2009) PMID:19421329
